PTCHD1
Organism: Homo sapiens
Identifier: Q96NR3
Protein name: Patched domain-containing protein 1

Regulation collected from pathway and interaction resources:
AR (Androgen receptor) regulates transcription of PTCHD1 [HTRIdb; PMID 20610535]

Intercellular roles and location: cell surface, plasma membrane, receptor, transmembrane